RHEA:44956: (2E)-hexenoyl-CoA + NADPH + H(+) = hexanoyl-CoA + NADP(+)

Left side:
- (2E)-hexenoyl-CoA [trans-hex-2-enoyl-CoA(4−)]: CHEBI:62077; formula C27H40N7O17P3S, charge -4; SMILES CCC/C=C/C(=O)SCCNC(=O)CCNC(=O)[C@H](O)C(C)(C)COP(=O)([O-])OP(=O)([O-])OC[C@H]1O[C@@H](n2cnc3c(N)ncnc32)[C@H](O)[C@@H]1OP(=O)([O-])[O-]
- NADPH [NADPH(4−)]: CHEBI:57783; formula C21H26N7O17P3, charge -4; SMILES NC(=O)C1=CN([C@@H]2O[C@H](COP(=O)([O-])OP(=O)([O-])OC[C@H]3O[C@@H](n4cnc5c(N)ncnc54)[C@H](OP(=O)([O-])[O-])[C@@H]3O)[C@@H](O)[C@H]2O)C=CC1
- H(+) [hydron]: CHEBI:15378; formula H, charge 1; SMILES [H+]
Right side:
- hexanoyl-CoA [hexanoyl-CoA(4−)]: CHEBI:62620; formula C27H42N7O17P3S, charge -4; SMILES CCCCCC(=O)SCCNC(=O)CCNC(=O)[C@H](O)C(C)(C)COP(=O)([O-])OP(=O)([O-])OC[C@H]1O[C@@H](n2cnc3c(N)ncnc32)[C@H](O)[C@@H]1OP(=O)([O-])[O-]
- NADP(+) [NADP(3−)]: CHEBI:58349; formula C21H25N7O17P3, charge -3; SMILES NC(=O)c1ccc[n+]([C@@H]2O[C@H](COP(=O)([O-])OP(=O)([O-])OC[C@H]3O[C@@H](n4cnc5c(N)ncnc54)[C@H](OP(=O)([O-])[O-])[C@@H]3O)[C@@H](O)[C@H]2O)c1
Reaction SMILES (left to right): CCC/C=C/C(=O)SCCNC(=O)CCNC(=O)[C@H](O)C(C)(C)COP(=O)([O-])OP(=O)([O-])OC[C@H]1O[C@@H](N2C=NC3=C2N=CN=C3N)[C@H](O)[C@@H]1OP(=O)([O-])[O-].NC(=O)C1=CN([C@@H]2O[C@H](COP(=O)([O-])OP(=O)([O-])OC[C@H]3O[C@@H](N4C=NC5=C4N=CN=C5N)[C@H](OP(=O)([O-])[O-])[C@@H]3O)[C@@H](O)[C@H]2O)C=CC1.[H+]>>CCCCCC(=O)SCCNC(=O)CCNC(=O)[C@H](O)C(C)(C)COP(=O)([O-])OP(=O)([O-])OC[C@H]1O[C@@H](N2C=NC3=C2N=CN=C3N)[C@H](O)[C@@H]1OP(=O)([O-])[O-].NC(=O)C1=CC=C[N+]([C@@H]2O[C@H](COP(=O)([O-])OP(=O)([O-])OC[C@H]3O[C@@H](N4C=NC5=C4N=CN=C5N)[C@H](OP(=O)([O-])[O-])[C@@H]3O)[C@@H](O)[C@H]2O)=C1
Status: approved, chemically balanced.
Specific form of: a medium-chain (2E)-enoyl-CoA + NADPH + H(+) = a medium-chain 2,3-saturated fatty acyl-CoA + NADP(+) (RHEA:87667)

Enzymes curated in Swiss-Prot (8 proteins, 8 organisms):
- Candida tropicalis (Yeast): ETR1, Enoyl-[acyl-carrier-protein] reductase 1, mitochondrial (Q8WZM3; physiological direction left-to-right; experimental; PMID:11509667)
- Cavia porcellus (Guinea pig): PECR, Peroxisomal trans-2-enoyl-CoA reductase (Q9JIF5; physiological direction left-to-right; experimental; PMID:10811639)
- Euglena gracilis: TER, Trans-2-enoyl-CoA reductase (Q5EU90; physiological direction left-to-right; experimental; PMID:15569691)
- Saccharomyces cerevisiae (strain ATCC 204508 / S288c) (Baker's yeast): ETR1, Enoyl-[acyl-carrier-protein] reductase, mitochondrial (P38071; physiological direction left-to-right; experimental; PMID:11509667)
- Homo sapiens (Human): PECR, Peroxisomal trans-2-enoyl-CoA reductase (Q9BY49; physiological direction left-to-right; by similarity)
- Mus musculus (Mouse): Pecr, Peroxisomal trans-2-enoyl-CoA reductase (Q99MZ7; physiological direction left-to-right; by similarity)
- Pongo abelii (Sumatran orangutan) (Pongo pygmaeus abelii): PECR, Peroxisomal trans-2-enoyl-CoA reductase (Q5RCH8; physiological direction left-to-right; by similarity)
- Rattus norvegicus (Rat): Pecr, Peroxisomal trans-2-enoyl-CoA reductase (Q9WVK3; physiological direction left-to-right; by similarity)

Literature: PMID:11509667, PMID:18479707, PMID:10811639
